A compound

## Properties
* Formula: C6H12O5
* Exact mass: 164.0685
* Mol weight: 164.16

## Classification
* Compounds with biological roles > Carbohydrates > Monosaccharides > Deoxy sugars

This compound is 6-Deoxy-D-glucose.
KEGG compound C02522
Also called: D-Quinovose; 6-Deoxy-D-glucopyranose; D-Chinovose; D-Glucomethylose; Isorhamnose; D-Epifucose; Isorhodeose

## Cross-references
* CAS: 7658-08-4
* PubChem: 5532
* ChEBI: 28140 42606
* PDB-CCD: G6D[PDBj] YYK[PDBj]
* NIKKAJI: J14.906C
